Rhamnose is a 6-deoxyhexose sugar which is widely distributed in O-antigens of gram-negative bacteria as part of the lipopolysaccharide (LPS). Also this compound is often found in capsular polysaccharides, which are covalently bound to the cell wall, and in exopolysaccharides, which are loosely associated with the cell wall.
L-dTDP-rhamnose is the sugar-nucleotide precursor of these rhamnose moieties and is formed in a four-step reaction from glucose 1-phosphate.
The reaction involves the enzyme activities of glucose-1-phosphate thymidylyl transferase, dTDP-glucose-4,6-dehydratase, dTDP-4-keto-l-rhamnose-3,5-epimerase, and dTDP-l-rhamnose synthase encoded by the genes that are commonly designated rfbABCD, respectively.

=========Variant codes:=============================

1.0 - organisms with all four enzymes of dTDP-L-rhamnose biosynthesis pathway;

2.0 - organisms with all four enzymes of dTDP-L-rhamnose biosynthesis pathway and clustered with them rhamnosyl transferase encoded by wbbL (as in Mycobacteria,Tropheryma whipplei,Corynebacterium);

after dot x - indicates it is believed that the genome possesses a functioning subsystem, but a gene or genes that performs a role has not yet been identified.

X - organisms with 2 first enzymes of dTDP-L-rhamnose biosynthesis - RfbA and RfbB (Escherichia coli O157:H7, all Yersinia);

-1 - indicates a genome without a functioning subsystem.

Literature:
rmlB and rmlC genes are essential for growth of mycobacteria. Li W Biochemical and biophysical research communications 2006 Mar 31, PMID 16472764
Identification and functional characterization of the Lactococcus lactis rfb operon, required for dTDP-rhamnose Biosynthesis. Boels IC Journal of bacteriology 2004 Mar, PMID 14973085
Characterization of dTDP-4-dehydrorhamnose 3,5-epimerase and dTDP-4-dehydrorhamnose reductase, required for dTDP-L-rhamnose biosynthesis in Salmonella enterica serovar Typhimurium LT2. Graninger M The Journal of biological chemistry 1999 Aug 27, PMID 10455186

These are the curators' notes on the SEED subsystem dTDP-rhamnose synthesis.